Reaction: glycoprotein-phosphatidylinositol phosphatidohydrolase
KEGG reaction R06623

## Equation
G00144 + H2O <=> 6-(alpha-D-glucosaminyl)-1D-myo-inositol + Phosphatidate

## Compounds
H2O (C00001, H2O)
Phosphatidate (C00416, C5H7O8PR2)

## Pathways
Glycosylphosphatidylinositol (GPI)-anchor biosynthesis (map00563)
Metabolic pathways (map01100)

## Enzymes
glycosylphosphatidylinositol phospholipase D (EC 3.1.4.50)

## Orthologs
glycosylphosphatidylinositol phospholipase D (GPLD1, K01127): human GPLD1; budding yeast YJL132W

## Comment
Same as: R07398
